FAM98B: pathway-derived functional interactions
Reactome functional interaction network. Organism: Homo sapiens.

- FAM98B is functionally linked, without direction, to [same complex] C2ORF49, DDX1, RTCB, RTRAF, ZBTB8OS.